Slc16a12
Organism: Mus musculus
Protein name: Monocarboxylate transporter 12

Ligands in cell-cell communication lists:
1. Creatine: listed by MEBOCOST; metabolite transporter; PMID 23578822